Usp1 (MGI:MGI:2385198)
GO-CAM causal activity model. Organism: Mus musculus.

Annotated activities:
- Usp1 acts causally upstream of or within skeletal system development [mutant phenotype: PMID 21925315]